Automatic matches of the figure's words to Homo sapiens gene names (unchecked): CFD, MASP1, C2, C5, C3, CTSL, AN

Caption: The complement system and its functional compartmentalization. Circulating liver‐produced complement can be activated through three pathways that result in the formation of C3 and C5 convertases, in which cleavage activates C3 into C3a and C3b and C5 into C5a and C5b, respectively. This process leads to the formation of the membrane attack complex (MAC) and the induction of classical complement functions. Activation of cell‐autonomous, intracellular complement in immune and nonimmune cells can occur at different subcellular locations. C3aR, C3a receptor; C5aR, C5a receptor; CTSL, cathepsin L; MAC, membrane attack complex; MASP1/2, MBL serine proteases 1 and 2; MBL, mannose‐binding lectin
Paper: The Role of the C3a‐C3aR Pathway in Diseases: Latest Research Advances. Xiangwei Bo, et al. Mediators Inflamm. 2026;2026(NA). PMC13090565, F1
Pathway figure: Complement system and its functional compartmentalization
